Reaction: hexadecanoate + 11-cis-retinol + H(+) = All-trans-Retinyl palmitate + H2O
Mass and charge balanced.

The same reaction in each source database:
- BiGG: H+ + Hexadecanoate (n-C16:0) + 11-cis-Retinol = H2O H2O + All-trans-Retinyl palmitate

Names: All-trans-retinyl ester isomerohydrolase (palmitate-utilizing)

Source identifiers: BiGG RETPALMIH
MetaNetX MNXR104011
